A compound

[Properties]
- Formula: H2O(C43H69N9O22)n

[Reactions]
- ATP + D-Aspartate + [beta-GlcNAc-(1->4)-Mur2Ac(oyl-L-Ala-gamma-D-Glu-L-Lys-D-Ala-D-Ala)]n <=> this compound + ADP + Orthophosphate (R09590, EC 6.3.1.12)

The compound described above: [beta-GlcNAc-(1->4)-Mur2Ac(oyl-L-Ala-gamma-D-Glu-6-N-(beta-D-Asp)-L-Lys-D-Ala-D-Ala)]n
KEGG compound C19696

[Cross-references]
- PubChem: 135626164
